Organism: Homo sapiens

Regulation collected from pathway and interaction resources:
1. AR (Androgen receptor) regulates transcription of [this gene product] [HTRIdb; PMID 20610535]
2. ESR1 (Estrogen receptor) induces transcription of [this gene product] [DoRothEA-A, HTRI, HTRIdb, PAZAR, DoRothEA confidence A; PMID 20034404]
3. Binding partners, no direction known: BCAP31 [IntAct, Lit-BM-17; PMID 18555783]; GET3 [BioGRID, HINT; PMID 22505607, 20676083]; SEC63 [HINT, HPRD; PMID 10799540, 35271311]; SSR1 [HINT, SPIKE; PMID 17380188, 35271311]

Intercellular roles and location: intracellular, transmembrane, transmembrane predicted

Target: SEC61B
Identifier: P60468
Protein name: Protein transport protein Sec61 subunit beta